Central carbon metabolism in cancer - Homo sapiens (human)
KEGG pathway hsa05230
Organism: Homo sapiens (human) (Eukaryotes > Animals > Mammals > Primates)
Class: Human Diseases > Cancer: overview

Malignant transformation of cells requires specific adaptations of cellular metabolism to support growth and survival. In the early twentieth century, Otto Warburg established that there are fundamental differences in the central metabolic pathways operating in malignant tissue. He showed that cancer cells consume a large amount of glucose, maintain high rate of glycolysis and convert a majority of glucose into lactic acid even under normal oxygen concentrations (Warburg's Effects). More recently, it has been recognized that the 'Warburg effect' encompasses a similarly increased utilization of glutamine. From the intermediate molecules provided by enhanced glycolysis and glutaminolysis, cancer cells synthesize most of the macromolecules required for the duplication of their biomass and genome. These cancer-specific alterations represent a major consequence of genetic mutations and the ensuing changes of signalling pathways in cancer cells. Three transcription factors, c-MYC, HIF-1 and p53, are key regulators and coordinate regulation of cancer metabolism in different ways, and many other oncogenes and tumor suppressor genes cluster along the signaling pathways that regulate c-MYC, HIF-1 and p53.

## Interactions and regulation
* TP53 indirectly activates SCO2.
* SIRT6 inhibits MYC and HIF1A.
* EGFR group (EGFR, ERBB2, FGFR1, FGFR3, FGFR2, FLT3, KIT, MET, NTRK1, NTRK3, PDGFRA, PDGFRB, RET) indirectly activates HRAS/KRAS/NRAS.
* HRAS/KRAS/NRAS activates RAF1.
* RAF1 activates MAP2K1/MAP2K2 by phosphorylation.
* MAP2K1/MAP2K2 activates MAPK1/MAPK3 by phosphorylation.
* MAPK1/MAPK3 activates MYC by phosphorylation.
* MYC induces expression of GLS2/GLS, SLC1A5, SLC2A2, SLC2A1, HK1 group (HK1, HK2, HK3, HKDC1), PGAM4/PGAM1/PGAM2, PKM and LDHAL6A group (LDHAL6A, LDHA, LDHB, LDHC, LDHAL6B).
* TP53 has lost its interaction with SCO2.
* TP53 has lost its interaction with G6PD and SLC2A1/SLC2A2.
* SIRT6 has lost its interaction with MYC and HIF1A.
* HIF1A induces expression of SLC2A1, HK1 group, PGAM4/PGAM1/PGAM2, LDHAL6A group, PKM, PFKL/PFKM/PFKP and PDK1.
* EGFR indirectly activates PIK3CA group (PIK3CA, PIK3CB, PIK3CD, PIK3R1, PIK3R2, PIK3R3).
* PIK3CA group indirectly activates AKT3/AKT1/AKT2.
* AKT3/AKT1/AKT2 indirectly activates MTOR.
* MTOR indirectly activates HIF1A and SLC7A5.
* ERBB2 indirectly activates PIK3CA group.
* MET indirectly activates PIK3CA group.
* TP53 has lost its interaction with TIGAR and PTEN.
* PDK1 inhibits PDHA1/PDHA2/PDHB.

## Genes
* AKT3 (10000): AKT serine/threonine kinase 3 [K04456; EC 2.7.11.1]
* P3R3URF-PIK3R3 (110117499): P3R3URF-PIK3R3 readthrough [K02649]
* LDHAL6A (160287): lactate dehydrogenase A like 6A [K00016; EC 1.1.1.27]
* EGFR (1956): epidermal growth factor receptor [K04361; EC 2.7.10.1]
* ERBB2 (2064): erb-b2 receptor tyrosine kinase 2 [K05083; EC 2.7.10.1]
* AKT1 (207): AKT serine/threonine kinase 1 [K04456; EC 2.7.11.1]
* AKT2 (208): AKT serine/threonine kinase 2 [K04456; EC 2.7.11.1]
* FGFR1 (2260): fibroblast growth factor receptor 1 [K04362; EC 2.7.10.1]
* FGFR3 (2261): fibroblast growth factor receptor 3 [K05094; EC 2.7.10.1]
* FGFR2 (2263): fibroblast growth factor receptor 2 [K05093; EC 2.7.10.1]
* FLT3 (2322): fms related receptor tyrosine kinase 3 [K05092; EC 2.7.10.1]
* SIRT3 (23410): sirtuin 3 [K11413; EC 2.3.1.286]
* MTOR (2475): mechanistic target of rapamycin kinase [K07203; EC 2.7.11.1]
* G6PD (2539): glucose-6-phosphate dehydrogenase [K00036; EC 1.1.1.49, 1.1.1.363]
* GCK (2645): glucokinase [K12407; EC 2.7.1.2]
* GLS2 (27165): glutaminase 2 [K01425; EC 3.5.1.2]
* GLS (2744): glutaminase [K01425; EC 3.5.1.2]
* HIF1A (3091): hypoxia inducible factor 1 subunit alpha [K08268]
* HK1 (3098): hexokinase 1 [K00844; EC 2.7.1.1]
* HK2 (3099): hexokinase 2 [K00844; EC 2.7.1.1]
* HK3 (3101): hexokinase 3 [K00844; EC 2.7.1.1]
* HRAS (3265): HRas proto-oncogene, GTPase [K02833]
* IDH1 (3417): isocitrate dehydrogenase (NADP(+)) 1 [K00031; EC 1.1.1.42]
* IDH2 (3418): isocitrate dehydrogenase (NADP(+)) 2 [K00031; EC 1.1.1.42]
* KIT (3815): KIT proto-oncogene, receptor tyrosine kinase [K05091; EC 2.7.10.1]
* KRAS (3845): KRAS proto-oncogene, GTPase [K07827]
* LDHA (3939): lactate dehydrogenase A [K00016; EC 1.1.1.27]
* LDHB (3945): lactate dehydrogenase B [K00016; EC 1.1.1.27]
* LDHC (3948): lactate dehydrogenase C [K00016; EC 1.1.1.27]
* MET (4233): MET proto-oncogene, receptor tyrosine kinase [K05099; EC 2.7.10.1]
* PGAM4 (441531): phosphoglycerate mutase family member 4 [K01834; EC 5.4.2.11]
* MYC (4609): MYC proto-oncogene, bHLH transcription factor [K04377]
* NRAS (4893): NRAS proto-oncogene, GTPase [K07828]
* NTRK1 (4914): neurotrophic receptor tyrosine kinase 1 [K03176; EC 2.7.10.1]
* NTRK3 (4916): neurotrophic receptor tyrosine kinase 3 [K05101; EC 2.7.10.1]
* SIRT6 (51548): sirtuin 6 [K11416; EC 2.3.1.286]
* PDGFRA (5156): platelet derived growth factor receptor alpha [K04363; EC 2.7.10.1]
* PDGFRB (5159): platelet derived growth factor receptor beta [K05089; EC 2.7.10.1]
* PDHA1 (5160): pyruvate dehydrogenase E1 subunit alpha 1 [K00161; EC 1.2.4.1]
* PDHA2 (5161): pyruvate dehydrogenase E1 subunit alpha 2 [K00161; EC 1.2.4.1]
* PDHB (5162): pyruvate dehydrogenase E1 subunit beta [K00162; EC 1.2.4.1]
* PDK1 (5163): pyruvate dehydrogenase kinase 1 [K12077; EC 2.7.11.2]
* PFKL (5211): phosphofructokinase, liver type [K00850; EC 2.7.1.11]
* PFKM (5213): phosphofructokinase, muscle [K00850; EC 2.7.1.11]
* PFKP (5214): phosphofructokinase, platelet [K00850; EC 2.7.1.11]
* PGAM1 (5223): phosphoglycerate mutase 1 [K01834; EC 5.4.2.11]
* PGAM2 (5224): phosphoglycerate mutase 2 [K01834; EC 5.4.2.11]
* PIK3CA (5290): phosphatidylinositol-4,5-bisphosphate 3-kinase catalytic subunit alpha [K00922; EC 2.7.1.153]
* PIK3CB (5291): phosphatidylinositol-4,5-bisphosphate 3-kinase catalytic subunit beta [K00922; EC 2.7.1.153]
* PIK3CD (5293): phosphatidylinositol-4,5-bisphosphate 3-kinase catalytic subunit delta [K00922; EC 2.7.1.153]
* PIK3R1 (5295): phosphoinositide-3-kinase regulatory subunit 1 [K02649]
* PIK3R2 (5296): phosphoinositide-3-kinase regulatory subunit 2 [K02649]
* PKM (5315): pyruvate kinase M1/2 [K00873; EC 2.7.1.40]
* MAPK1 (5594): mitogen-activated protein kinase 1 [K04371; EC 2.7.11.24]
* MAPK3 (5595): mitogen-activated protein kinase 3 [K04371; EC 2.7.11.24]
* MAP2K1 (5604): mitogen-activated protein kinase kinase 1 [K04368; EC 2.7.12.2]
* MAP2K2 (5605): mitogen-activated protein kinase kinase 2 [K04369; EC 2.7.12.2]
* TIGAR (57103): TP53 induced glycolysis regulatory phosphatase [K14634; EC 3.1.3.46]
* PTEN (5728): phosphatase and tensin homolog [K01110; EC 3.1.3.16, 3.1.3.48, 3.1.3.67]
* RAF1 (5894): Raf-1 proto-oncogene, serine/threonine kinase [K04366; EC 2.7.11.1]
* RET (5979): ret proto-oncogene [K05126; EC 2.7.10.1]
* SLC1A5 (6510): solute carrier family 1 member 5 [K05616]
* SLC2A1 (6513): solute carrier family 2 member 1 [K07299]
* SLC2A2 (6514): solute carrier family 2 member 2 [K07593]
* TP53 (7157): tumor protein p53 [K04451]
* HKDC1 (80201): hexokinase domain containing 1 [K00844; EC 2.7.1.1]
* SLC7A5 (8140): solute carrier family 7 member 5 [K13780]
* PIK3R3 (8503): phosphoinositide-3-kinase regulatory subunit 3 [K02649]
* SLC16A3 (9123): solute carrier family 16 member 3 [K08180]
* LDHAL6B (92483): lactate dehydrogenase A like 6B [K00016; EC 1.1.1.27]
* SCO2 (9997): synthesis of cytochrome C oxidase 2 [K23755]

## Compounds on the reference map, across all species
Pyruvate; Acetyl-CoA; L-Glutamate; 2-Oxoglutarate; D-Glucose; Oxaloacetate; Glycine; L-Alanine; Succinate; L-Aspartate; L-Arginine; L-Glutamine; L-Serine; L-Methionine; Phosphoenolpyruvate; L-Tryptophan; L-Phenylalanine; L-Tyrosine; D-Fructose 6-phosphate; D-Glucose 6-phosphate; L-Cysteine; Fumarate; L-Leucine; L-Histidine; L-Proline; (S)-Malate; L-Asparagine; Citrate; L-Valine; (S)-Lactate; 3-Phospho-D-glycerate; Isocitrate; D-Fructose 1,6-bisphosphate; L-Isoleucine; 2-Phospho-D-glycerate; beta-D-Fructose 2,6-bisphosphate; Superoxide

## Drugs
* Lonidamine (INN); Ivosidenib (JAN/USAN/INN); Pralsetinib (USAN/INN); Selpercatinib (JAN/USAN/INN); Telaglenastat (USAN/INN); Telaglenastat hydrochloride (USAN); Pralsetinib hydrate (JAN); Nanvuranlat hydrochloride hydrate (JAN); Olutasidenib (JAN/USAN/INN); Bezuclastinib (USAN/INN); Crelosidenib (USAN); Crelosidenib gentisate (USAN)

## Related pathways
* Glycolysis / Gluconeogenesis; Citrate cycle (TCA cycle); Pentose phosphate pathway; Oxidative phosphorylation; Alanine, aspartate and glutamate metabolism; Glycine, serine and threonine metabolism; Arginine and proline metabolism; Fatty acid metabolism; MAPK signaling pathway; HIF-1 signaling pathway; mTOR signaling pathway; PI3K-Akt signaling pathway

## References
* Soga T. Cancer metabolism: key players in metabolic reprogramming. Cancer Sci 104:275-81 (2013) doi:10.1111/cas.12085
* Vander Heiden MG et al. Understanding the Warburg effect: the metabolic requirements of cell proliferation. Science 324:1029-33 (2009) doi:10.1126/science.1160809
* Teicher BA et al. Targeting cancer metabolism. Clin Cancer Res 18:5537-45 (2012) doi:10.1158/1078-0432.CCR-12-2587
* Levine AJ and Puzio-Kuter AM. The control of the metabolic switch in cancers by oncogenes and tumor suppressor genes. Science 330:1340-4 (2010) doi:10.1126/science.1193494
* Amoedo ND et al. How does the metabolism of tumour cells differ from that of normal cells. Biosci Rep 33:e00080 (2013) doi:10.1042/BSR20130066
* Cairns RA et al. Regulation of cancer cell metabolism. Nat Rev Cancer 11:85-95 (2011) doi:10.1038/nrc2981
* Munoz-Pinedo C et al. Cancer metabolism: current perspectives and future directions. Cell Death Dis 3:e248 (2012) doi:10.1038/cddis.2011.123
* Cairns RA et al. Cancer cell metabolism. Cold Spring Harb Symp Quant Biol 76:299-311 (2011) doi:10.1101/sqb.2011.76.012856
* Kroemer G and Pouyssegur J. Tumor cell metabolism: cancer's Achilles' heel. Cancer Cell 13:472-82 (2008) doi:10.1016/j.ccr.2008.05.005
* DeBerardinis RJ et al. The biology of cancer: metabolic reprogramming fuels cell growth and proliferation. Cell Metab 7:11-20 (2008) doi:10.1016/j.cmet.2007.10.002
* Koppenol WH et al. Otto Warburg's contributions to current concepts of cancer metabolism. Nat Rev Cancer 11:325-37 (2011) doi:10.1038/nrc3038
* Fogg VC et al. Mitochondria in cancer: at the crossroads of life and death. Chin J Cancer 30:526-39 (2011) doi:10.5732/cjc.011.10018
* Kim JW and Dang CV. Cancer's molecular sweet tooth and the Warburg effect. Cancer Res 66:8927-30 (2006) doi:10.1158/0008-5472.CAN-06-1501
* Yeung SJ et al. Roles of p53, MYC and HIF-1 in regulating glycolysis - the seventh hallmark of cancer. Cell Mol Life Sci 65:3981-99 (2008) doi:10.1007/s00018-008-8224-x
* Li B and Simon MC. Molecular Pathways: Targeting MYC-induced metabolic reprogramming and oncogenic stress in cancer. Clin Cancer Res 19:5835-41 (2013) doi:10.1158/1078-0432.CCR-12-3629
* Shen L et al. The fundamental role of the p53 pathway in tumor metabolism and its implication in tumor therapy. Clin Cancer Res 18:1561-7 (2012) doi:10.1158/1078-0432.CCR-11-3040
* Jones RG and Thompson CB. Tumor suppressors and cell metabolism: a recipe for cancer growth. Genes Dev 23:537-48 (2009) doi:10.1101/gad.1756509
* Maddocks OD and Vousden KH. Metabolic regulation by p53. J Mol Med (Berl) 89:237-45 (2011) doi:10.1007/s00109-011-0735-5
* Chen JQ and Russo J. Dysregulation of glucose transport, glycolysis, TCA cycle and glutaminolysis by oncogenes and tumor suppressors in cancer cells. Biochim Biophys Acta 1826:370-84 (2012) doi:10.1016/j.bbcan.2012.06.004
* Kaelin WG Jr and Thompson CB. Q&A: Cancer: clues from cell metabolism. Nature 465:562-4 (2010) doi:10.1038/465562a
* Galluzzi L et al. Metabolic targets for cancer therapy. Nat Rev Drug Discov 12:829-46 (2013) doi:10.1038/nrd4145
* Phan LM et al. Cancer metabolic reprogramming: importance, main features, and potentials for precise targeted anti-cancer therapies. Cancer Biol Med 11:1-19 (2014) doi:10.7497/j.issn.2095-3941.2014.01.001
* Icard P et al. Understanding the central role of citrate in the metabolism of cancer cells. Biochim Biophys Acta 1825:111-6 (2012) doi:10.1016/j.bbcan.2011.10.007
* Daye D and Wellen KE. Metabolic reprogramming in cancer: unraveling the role of glutamine in tumorigenesis. Semin Cell Dev Biol 23:362-9 (2012) doi:10.1016/j.semcdb.2012.02.002
* Chiarugi A et al. The NAD metabolome--a key determinant of cancer cell biology. Nat Rev Cancer 12:741-52 (2012) doi:10.1038/nrc3340
* Guarente L. The many faces of sirtuins: Sirtuins and the Warburg effect. Nat Med 20:24-5 (2014) doi:10.1038/nm.3438
* Fuchs BC and Bode BP. Amino acid transporters ASCT2 and LAT1 in cancer: partners in crime? Semin Cancer Biol 15:254-66 (2005) doi:10.1016/j.semcancer.2005.04.005
